Pathway figure: Alterations of the propionate pathway in times of acute metabolic decompensation
Paper: Understanding acute metabolic decompensation in propionic and methylmalonic acidemias: a deep metabolic phenotyping approach. H. A. Haijes, et al. Orphanet J Rare Dis. 2020;15:68. PMC7060614, F1
Automatic matches of the figure's words to Homo sapiens gene names (unchecked): SDS, PART1, CTH, MCC, PCCA, NAGS, CPS1, MCEE, OTC, MMADHC

Caption: Alterations of the propionate pathway in times of acute metabolic decompensation. Metabolites are depicted in rectangles. Metabolites with significantly increased values during acute metabolic decompensations (AMD) are depicted in red, metabolites with normal values during AMD are depicted in light grey and metabolites with significantly decreased values during AMD are depicted in blue. The potential blockages of the pathway, due to enzyme deficiencies in PA and MMA, are depicted by double red lines. Genes involved in PA and MMA are depicted in bold capitals. Propionyl-CoA and acetyl-CoA, central metabolites in the pathway, are highlighted by diagonal stripes. Enzymes are depicted in light grey ovals, cofactors are depicted in white ovals. Decreased activity of enzymes is depicted by light blue arrows. The pathway is distinguished in three parts, indicated by dark gray lines. Cytoplasm is distinguished from the mitochondrion, indicated by a broad dark gray line. Abbreviations: BCKDC: branched-chain α- ketoacid dehydrogenase complex. CPS-1: carbamoyl phosphate synthase I. CTH: cystathionine gamma-lyase. DBT: dihydrolipoamide branched chain transacylase E2. DH: dehydrogenase. IBD: isobutyryl-CoA dehydrogenase. IVD: isovaleryl-CoA dehydrogenase. MBD: 2-methylbutyryl-CoA dehydrogenase. MCC: 3-methylcrotonyl-CoA carboxylase. MHBD: 2-methyl-3-hydroxy-butyryl-CoA dehydrogenase. NAGS: N-acetylglutamate synthase. OTC: ornithine transcarbamylase. SDS: L-serine dehydratase
